INO1 (SGD:S000003689)
GO-CAM causal activity model. Organism: Saccharomyces cerevisiae S288C.

Annotated activities:
- INO1 has inositol-3-phosphate synthase activity [direct assay: PMID 7016881]
- INO1 acts in inositol biosynthetic process [mutant phenotype: PMID 7016881]
Other statements:
- INO1 (located in cytoplasm) [high throughput direct assay: PMID 14562095]